NKAIN4 (Homo sapiens): relations recorded in HumanCyc
These relations were computed from reaction records, so a cited paper may support only one of the underlying steps.

NKAIN4 catalyses a step that follows the step catalysed by HCN1; HCN2; HCN3; HCN4; KCNA7; KCNAB2; KCND1; KCNH2; KCNH4; KCNK10; KCNK16; KCNK2; KCNK6; KCNN2; KCNN4; KCNQ1; KCNQ2; MFSD4B; NALCN; SCLT1; SCN10A; SCN11A; SCN1A; SCN1B; SCN2A.
NKAIN4 catalyses a step that follows the step catalysed by SCN2B; SCN3A; SCN3B; SCN4A; SCN4B; SCN5A; SCN7A; SCN9A; SCNN1A; SCNN1B; SCNN1D; SCNN1G; SLC10A1; SLC17A1; SLC17A2; SLC17A3; SLC1A1 [PMID 7914198]; SLC1A2 [PMID 7521911]; SLC1A3; SLC1A4 [PMID 11824937]; SLC1A5 [PMID 8702519]; SLC1A6; SLC20A1 [PMID 8041748, 29216956]; SLC20A2 [PMID 12205090, 29216956]; SLC23A1.
NKAIN4 catalyses a step that follows the step catalysed by SLC23A2; SLC24A1; SLC28A2 [PMID 9435697]; SLC34A1; SLC34A2 [PMID 10610722, 12893629, 20510259]; SLC34A3; SLC38A1 [PMID 10891391]; SLC38A2 [PMID 10930503]; SLC38A5; SLC44A1; SLC4A10; SLC4A11; SLC4A5 [PMID 11788353]; SLC4A8 [PMID 11133997]; SLC5A1; SLC5A10; SLC5A11; SLC5A2; SLC5A3; SLC5A4; SLC5A5; SLC5A7; SLC5A9; SLC6A1; SLC6A11.
NKAIN4 catalyses a step that follows the step catalysed by SLC6A12; SLC6A13; SLC6A18 [PMID 19478081]; SLC6A2; SLC6A3; SLC6A4; SLC6A5; SLC6A6; SLC6A7; SLC6A8 [PMID 7953292]; SLC6A9; SLC8A3; SLC9A1; SLC9A2; SLC9A3; SLC9A4; SLC9A5; SLC9A6; SLC9A7; SLC9A8; SLC9A9; SLC9C1; SLC9C2.
NKAIN4 catalyses a step that precedes the step catalysed by HCN1; HCN2; HCN3; HCN4; KCNA7; KCNAB2; KCND1; KCNH2; KCNH4; KCNK10; KCNK16; KCNK2; KCNK6; KCNN2; KCNN4; KCNQ1; KCNQ2; MFSD4B; NALCN; SCLT1; SCN10A; SCN11A; SCN1A; SCN1B; SCN2A.
NKAIN4 catalyses a step that precedes the step catalysed by SCN2B; SCN3A; SCN3B; SCN4A; SCN4B; SCN5A; SCN7A; SCN9A; SCNN1A; SCNN1B; SCNN1D; SCNN1G; SLC10A1; SLC17A1; SLC17A2; SLC17A3; SLC1A1 [PMID 7914198]; SLC1A2 [PMID 7521911]; SLC1A3; SLC1A4 [PMID 11824937]; SLC1A5 [PMID 8702519]; SLC1A6; SLC20A1 [PMID 8041748, 29216956]; SLC20A2 [PMID 12205090, 29216956]; SLC23A1.
NKAIN4 catalyses a step that precedes the step catalysed by SLC23A2; SLC24A1; SLC28A2 [PMID 9435697]; SLC34A1; SLC34A2 [PMID 10610722, 12893629, 20510259]; SLC34A3; SLC38A1 [PMID 10891391]; SLC38A2 [PMID 10930503]; SLC38A5; SLC44A1; SLC4A10; SLC4A11; SLC4A5 [PMID 11788353]; SLC4A8 [PMID 11133997]; SLC5A1; SLC5A10; SLC5A11; SLC5A2; SLC5A3; SLC5A4; SLC5A5; SLC5A7; SLC5A9; SLC6A1; SLC6A11.
NKAIN4 catalyses a step that precedes the step catalysed by SLC6A12; SLC6A13; SLC6A18 [PMID 19478081]; SLC6A2; SLC6A3; SLC6A4; SLC6A5; SLC6A6; SLC6A7; SLC6A8 [PMID 7953292]; SLC6A9; SLC8A3; SLC9A1; SLC9A2; SLC9A3; SLC9A4; SLC9A5; SLC9A6; SLC9A7; SLC9A8; SLC9A9; SLC9C1; SLC9C2.
NKAIN4 controls transport of the chemical potassium(1+); sodium(1+).